# outer membrane protein
KEGG ortholog K06142
Symbol: hlpA, ompH

## Functional classification
* KEGG Orthology (KO) > Not Included in Pathway or Brite > Unclassified: signaling and cellular processes > Structural proteins

## Genes in model organisms
* Escherichia coli K-12 MG1655: skp
* Pseudomonas aeruginosa PAO1: PA3647

## Cross-references
* COG: COG2825

## References
* Qu J et al. The trimeric periplasmic chaperone Skp of Escherichia coli forms 1:1 complexes with outer membrane proteins via hydrophobic and electrostatic interactions. J Mol Biol 374:91-105 (2007) doi:10.1016/j.jmb.2007.09.020
* Harms N et al. The early interaction of the outer membrane protein phoe with the periplasmic chaperone Skp occurs at the cytoplasmic membrane. J Biol Chem 276:18804-11 (2001) doi:10.1074/jbc.M011194200
